Curated chemical-gene interactions, Comparative Toxicogenomics Database
Organism: Homo sapiens

The compound binds to protein:
- LTB4R2 (PMID 11006272)

Interactions in context:
- ALOX5 protein results in increased metabolism of the compound metabolite (PMID 11861792)
- MK-886 inhibits the reaction [ALOX5 protein results in increased metabolism of the compound metabolite] (PMID 11861792)
- IL4 protein promotes the reaction [Calcimycin results in increased metabolism of the compound metabolite] (PMID 11861792)
- IL4 protein promotes the reaction [Zymosan affects the metabolism of the compound metabolite] (PMID 11861792)
- TRPV1 protein results in increased susceptibility to the compound analog (PMID 21949157)

Compound: Hydroxyeicosatetraenoic Acids (MeSH D006893)
